# 4-hydroxyphenylalkanoate adenylyltransferase FadD29
EC 6.2.1.51
Class: Ligases > Forming carbon-sulfur bonds > Acid-thiol ligases
Systematic name: 4-hydroxyphenylalkanoate:holo-[(phenol)carboxyphthiodiolenone synthase] ligase
Also called: fadD29 (gene name); 4-hydroxyphenylalkanoate adenylase

[Reaction]
* (1) ATP + 17-(4-hydroxyphenyl)heptadecanoate + holo-[(phenol)carboxyphthiodiolenone synthase] = AMP + diphosphate + 17-(4-hydroxyphenyl)heptadecanoyl-[(phenol)carboxyphthiodiolenone synthase]
* (1a) ATP + 17-(4-hydroxyphenyl)heptadecanoate = diphosphate + 17-(4-hydroxyphenyl)heptadecanoyl-adenylate
* (1b) 17-(4-hydroxyphenyl)heptadecanoyl-adenylate + holo-[(phenol)carboxyphthiodiolenone synthase] = AMP + 17-(4-hydroxyphenyl)heptadecanoyl-[(phenol)carboxyphthiodiolenone synthase]
* (2) ATP + 19-(4-hydroxyphenyl)nonadecanoate + holo-[(phenol)carboxyphthiodiolenone synthase] = AMP + diphosphate + 19-(4-hydroxyphenyl)nonadecanoyl-[(phenol)carboxyphthiodiolenone synthase]
* (2a) ATP + 19-(4-hydroxyphenyl)nonadecanoate = diphosphate + 19-(4-hydroxyphenyl)nonadecanoyl-adenylate
* (2b) 19-(4-hydroxyphenyl)nonadecanoyl-adenylate + holo-[(phenol)carboxyphthiodiolenone synthase] = AMP + 19-(4-hydroxyphenyl)nonadecanoyl-[(phenol)carboxyphthiodiolenone synthase]

[Reactions in KEGG]
* ATP + 17-(4-Hydroxyphenyl)heptadecanoate + Acyl-carrier protein <=> AMP + Diphosphate + 17-(4-Hydroxyphenyl)heptadecanoyl-[acp] (R11922)
* ATP + 17-(4-Hydroxyphenyl)heptadecanoate <=> Diphosphate + 17-(4-Hydroxyphenyl)heptadecanoyl adenylate (R11537)
* 17-(4-Hydroxyphenyl)heptadecanoyl adenylate + Acyl-carrier protein <=> AMP + 17-(4-Hydroxyphenyl)heptadecanoyl-[acp] (R11923)
* ATP + 19-(4-Hydroxyphenyl)nonadecanoate + Acyl-carrier protein <=> AMP + Diphosphate + 19-(4-Hydroxyphenyl)nonadecanoyl-[acp] (R11924)
* ATP + 19-(4-Hydroxyphenyl)nonadecanoate <=> Diphosphate + 19-(4-Hydroxyphenyl)nonadecanoyl adenylate (R11538)
* 19-(4-Hydroxyphenyl)nonadecanoyl adenylate + Acyl-carrier protein <=> AMP + 19-(4-Hydroxyphenyl)nonadecanoyl-[acp] (R11925)

[Substrates]
* ATP; 17-(4-hydroxyphenyl)heptadecanoate; holo-[(phenol)carboxyphthiodiolenone synthase]; 17-(4-hydroxyphenyl)heptadecanoyl-adenylate; 19-(4-hydroxyphenyl)nonadecanoate; 19-(4-hydroxyphenyl)nonadecanoyl-adenylate

[Products]
* AMP; diphosphate; 17-(4-hydroxyphenyl)heptadecanoyl-[(phenol)carboxyphthiodiolenone synthase]; 17-(4-hydroxyphenyl)heptadecanoyl-adenylate; 19-(4-hydroxyphenyl)nonadecanoyl-[(phenol)carboxyphthiodiolenone synthase]; 19-(4-hydroxyphenyl)nonadecanoyl-adenylate

[Comment]
* The mycobacterial enzyme participates in the biosynthesis of phenolphthiocerols. Following the substrate's activation by adenylation, it is transferred to an acyl-carrier protein domain within the enzyme, from which it is transferred to the phenolphthiocerol/phthiocerol polyketide synthase.

[Orthologs]
* 4-hydroxyphenylalkanoate adenylyltransferase (fadD29, K21059)

[History]
* EC 6.2.1.51 created 2016 as EC 2.7.7.94, transferred 2017 to EC 6.2.1.51

[References]
* Simeone R et al. Delineation of the roles of FadD22, FadD26 and FadD29 in the biosynthesis of phthiocerol dimycocerosates and related compounds in Mycobacterium tuberculosis. FEBS J 277:2715-25 (2010) PMID:20553505
* Vergnolle O et al. Biosynthesis of cell envelope-associated phenolic glycolipids in Mycobacterium marinum. J Bacteriol 197:1040-50 (2015) PMID:25561717
